Organism: Burkholderia cenocepacia (strain HI2424)

Sub-pathway: heme O from protoheme
Step 1 of 1: Protoheme IX farnesyltransferase, gene ctaB (Bcen2424_2837), UniProt A0KAR0, EC 2.5.1.141
  heme b + (2E,6E)-farnesyl diphosphate + H2O = Fe(II)-heme o + diphosphate [RHEA:28070]
  Location: Cell inner membrane; Multi-pass membrane protein
  Evidence for the pathway: by sequence model

Pathway: heme O biosynthesis (porphyrin-containing compound metabolism) in Burkholderia cenocepacia (strain HI2424).
